Sphingolipid metabolism: steps and enzymes across species

Class: Sphingolipid metabolism. Curated in 15 organisms.

Members:
- Lysosomal acid glucosylceramidase (EC 3.2.1.45, 2.4.1.-, 3.2.1.-, 3.2.1.46), 6 proteins: a beta-D-glucosyl-(1<->1')-N-acylsphing-4-enine + H2O = an N-acylsphing-4-enine + D-glucose; a beta-D-galactosyl-(1<->1')-N-acylsphing-4-enine + H2O = D-galactose + an N-acylsphing-4-enine; cholesteryl 3-beta-D-glucoside + H2O = cholesterol + D-glucose; a beta-D-glucosyl-(1<->1')-N-acylsphing-4-enine + cholesterol = cholesteryl 3-beta-D-glucoside + an N-acylsphing-4-enine; beta-D-glucosyl-N-(9Z-octadecenoyl)-sphing-4E-enine + cholesterol = N-(9Z-octadecenoyl)-sphing-4-enine + cholesteryl 3-beta-D-glucoside; beta-D-glucosyl-N-octanoylsphing-4E-enine + cholesterol = N-octanoylsphing-4-enine + cholesteryl 3-beta-D-glucoside; beta-D-glucosyl-N-dodecanoylsphing-4-enine + cholesterol = N-dodecanoylsphing-4-enine + cholesteryl 3-beta-D-glucoside; beta-D-glucosyl-(1<->1)-N-octadecanoylsphing-4-enine + cholesterol = cholesteryl 3-beta-D-glucoside + N-octadecanoylsphing-4-enine; beta-D-glucosyl-(1<->1')-N-(15Z-tetracosenoyl)-sphing-4-enine + cholesterol = N-(15Z-tetracosenoyl)-sphing-4-enine + cholesteryl 3-beta-D-glucoside; a beta-D-galactosyl-(1<->1')-N-acylsphing-4-enine + cholesterol = cholesteryl 3-beta-D-galactoside + an N-acylsphing-4-enine; 1-(beta-D-galactosyl)-N-dodecanoylsphing-4-enine + cholesterol = cholesteryl 3-beta-D-galactoside + N-dodecanoylsphing-4-enine; a beta-D-xylosyl-(1<->1')-N-acylsphing-4-enine + cholesterol = cholesteryl 3-beta-D-xyloside + an N-acylsphing-4-enine; beta-D-xylosyl-(1<->1')-N-(9Z-octadecenoyl)-sphing-4-enine + cholesterol = cholesteryl 3-beta-D-xyloside + N-(9Z-octadecenoyl)-sphing-4-enine
- Beta-1,4-galactosyltransferase 5 (EC 2.4.1.-, 2.4.1.274), 4 proteins: a beta-D-glucosyl-(1<->1')-N-acylsphing-4-enine + UDP-alpha-D-galactose = a beta-D-Gal-(1->4)-beta-D-Glc-(1<->1)-Cer(d18:1(4E)) + UDP + H(+)
- Phosphatidylcholine:ceramide cholinephosphotransferase 2 (EC 2.7.8.27, 2.7.8.48, 3.1.4.3, 3.1.4.62), 4 proteins: an N-acylsphing-4-enine + a 1,2-diacyl-sn-glycero-3-phosphocholine = a sphingomyelin + a 1,2-diacyl-sn-glycerol; an N-acylsphinganine + a 1,2-diacyl-sn-glycero-3-phosphocholine = an N-acylsphinganine-1-phosphocholine + a 1,2-diacyl-sn-glycerol; an N-acyl-(4R)-4-hydroxysphinganine + a 1,2-diacyl-sn-glycero-3-phosphocholine = an N-acyl-(4R)-4-hydroxysphinganine-phosphocholine + a 1,2-diacyl-sn-glycerol; an N-acylsphinganine + a 1,2-diacyl-sn-glycero-3-phosphoethanolamine = an N-acylsphinganine-1-phosphoethanolamine + a 1,2-diacyl-sn-glycerol; an N-acyl-(4R)-4-hydroxysphinganine + a 1,2-diacyl-sn-glycero-3-phosphoethanolamine = an N-acyl-(4R)-4-hydroxysphinganine-1-phosphoethanolamine + a 1,2-diacyl-sn-glycerol; 1,2-dihexadecanoyl-sn-glycero-3-phosphocholine + an N-acylsphing-4-enine = 1,2-dihexadecanoyl-sn-glycerol + a sphingomyelin; 1-(9Z-octadecenoyl)-2-acyl-sn-3-glycerol + a sphingomyelin = a 1-(9Z-octadecenoyl)-2-acyl-sn-glycero-3-phosphocholine + an N-acylsphing-4-enine; N-hexadecanoylsphinganine + a 1,2-diacyl-sn-glycero-3-phosphocholine = N-hexadecanoyl-sphinganine-1-phosphocholine + a 1,2-diacyl-sn-glycerol; N-hexadecanoyl-(4R)-hydroxysphinganine + a 1,2-diacyl-sn-glycero-3-phosphocholine = N-hexadecanoyl-(4R)-hydroxysphinganine-phosphocholine + a 1,2-diacyl-sn-glycerol; N-hexadecanoylsphinganine + a 1,2-diacyl-sn-glycero-3-phosphoethanolamine = N-hexadecanoyl-sphinganine-1-phosphoethanolamine + a 1,2-diacyl-sn-glycerol; N-hexadecanoyl-(4R)-hydroxysphinganine + a 1,2-diacyl-sn-glycero-3-phosphoethanolamine = N-hexadecanoyl-(4R)-hydroxysphinganine-1-phosphoethanolamine + a 1,2-diacyl-sn-glycerol; a 1,2-diacyl-sn-glycero-3-phosphoethanolamine + H2O = phosphoethanolamine + a 1,2-diacyl-sn-glycerol + H(+); a 1,2-diacyl-sn-glycero-3-phosphocholine + H2O = phosphocholine + a 1,2-diacyl-sn-glycerol + H(+); an N-acylsphing-4-enine + a 1,2-diacyl-sn-glycero-3-phosphoethanolamine = an N-acylsphing-4-enine 1-phosphoethanolamine + a 1,2-diacyl-sn-glycerol; 1,2-diacyl-glycero-3-phosphocholine + an N-acylsphing-4-enine = a sphingomyelin + a 1,2-diacylglycerol; an N-acyl-sphingoid base + a 1,2-diacyl-sn-glycero-3-phosphocholine = an N-(acyl)-sphingosylphosphocholine + a 1,2-diacyl-sn-glycerol; 1,2-dihexadecanoyl-sn-glycero-3-phosphocholine + H2O = 1,2-dihexadecanoyl-sn-glycerol + phosphocholine + H(+); 1-hexadecanoyl-2-(9Z-octadecenoyl)-sn-glycero-3-phosphocholine + H2O = 1-hexadecanoyl-2-(9Z-octadecenoyl)-sn-glycerol + phosphocholine + H(+); 1,2-di-(9Z-octadecenoyl)-sn-glycero-3-phosphocholine + H2O = 1,2-di-(9Z-octadecenoyl)-sn-glycerol + phosphocholine + H(+); 1-hexadecanoyl-2-(9Z-octadecenoyl)-sn-glycero-3-phosphoethanolamine + H2O = 1-hexadecanoyl-2-(9Z-octadecenoyl)-sn-glycerol + phosphoethanolamine + H(+); 1,2-di-(9Z-octadecenoyl)-sn-glycero-3-phosphoethanolamine + H2O = phosphoethanolamine + 1,2-di-(9Z-octadecenoyl)-sn-glycerol + H(+)
- Phosphatidylcholine:ceramide cholinephosphotransferase 1 (EC 2.7.8.27, 2.7.8.48, 3.1.4.3, 3.1.4.62), 4 proteins: an N-acylsphing-4-enine + a 1,2-diacyl-sn-glycero-3-phosphocholine = a sphingomyelin + a 1,2-diacyl-sn-glycerol; 1-(9Z-octadecenoyl)-2-acyl-sn-3-glycerol + a sphingomyelin = a 1-(9Z-octadecenoyl)-2-acyl-sn-glycero-3-phosphocholine + an N-acylsphing-4-enine; N-hexadecanoylsphinganine + a 1,2-diacyl-sn-glycero-3-phosphocholine = N-hexadecanoyl-sphinganine-1-phosphocholine + a 1,2-diacyl-sn-glycerol; N-hexadecanoyl-(4R)-hydroxysphinganine + a 1,2-diacyl-sn-glycero-3-phosphocholine = N-hexadecanoyl-(4R)-hydroxysphinganine-phosphocholine + a 1,2-diacyl-sn-glycerol; a 1,2-diacyl-sn-glycero-3-phosphocholine + H2O = phosphocholine + a 1,2-diacyl-sn-glycerol + H(+); a 1,2-diacyl-sn-glycero-3-phosphoethanolamine + H2O = phosphoethanolamine + a 1,2-diacyl-sn-glycerol + H(+); an N-acylsphing-4-enine + a 1,2-diacyl-sn-glycero-3-phosphoethanolamine = an N-acylsphing-4-enine 1-phosphoethanolamine + a 1,2-diacyl-sn-glycerol; 1,2-diacyl-glycero-3-phosphocholine + an N-acylsphing-4-enine = a sphingomyelin + a 1,2-diacylglycerol; 1-hexadecanoyl-2-(9Z-octadecenoyl)-sn-glycero-3-phosphocholine + H2O = 1-hexadecanoyl-2-(9Z-octadecenoyl)-sn-glycerol + phosphocholine + H(+); 1,2-di-(9Z-octadecenoyl)-sn-glycero-3-phosphocholine + H2O = 1,2-di-(9Z-octadecenoyl)-sn-glycerol + phosphocholine + H(+); 1-hexadecanoyl-2-(9Z-octadecenoyl)-sn-glycero-3-phosphoethanolamine + H2O = 1-hexadecanoyl-2-(9Z-octadecenoyl)-sn-glycerol + phosphoethanolamine + H(+)
- Beta-1,4-galactosyltransferase 6 (EC 2.4.1.-, 2.4.1.274), 3 proteins: a beta-D-glucosyl-(1<->1')-N-acylsphing-4-enine + UDP-alpha-D-galactose = a beta-D-Gal-(1->4)-beta-D-Glc-(1<->1)-Cer(d18:1(4E)) + UDP + H(+)
- Sphingomyelin synthase-related protein 1 (EC 2.7.8.-, 3.1.4.62), 2 proteins: a 1,2-diacyl-sn-glycero-3-phosphoethanolamine + H2O = phosphoethanolamine + a 1,2-diacyl-sn-glycerol + H(+); an N-acylsphing-4-enine + a 1,2-diacyl-sn-glycero-3-phosphoethanolamine = an N-acylsphing-4-enine 1-phosphoethanolamine + a 1,2-diacyl-sn-glycerol; an N-acylsphinganine + a 1,2-diacyl-sn-glycero-3-phosphoethanolamine = an N-acylsphinganine-1-phosphoethanolamine + a 1,2-diacyl-sn-glycerol; an N-acyl-(4R)-4-hydroxysphinganine + a 1,2-diacyl-sn-glycero-3-phosphoethanolamine = an N-acyl-(4R)-4-hydroxysphinganine-1-phosphoethanolamine + a 1,2-diacyl-sn-glycerol; N-hexadecanoylsphinganine + a 1,2-diacyl-sn-glycero-3-phosphoethanolamine = N-hexadecanoyl-sphinganine-1-phosphoethanolamine + a 1,2-diacyl-sn-glycerol; N-hexadecanoyl-(4R)-hydroxysphinganine + a 1,2-diacyl-sn-glycero-3-phosphoethanolamine = N-hexadecanoyl-(4R)-hydroxysphinganine-1-phosphoethanolamine + a 1,2-diacyl-sn-glycerol
- Glucosamine inositolphosphorylceramide transferase 1 (EC 2.4.99.-), 2 proteins
- Beta-1,4 N-acetylgalactosaminyltransferase 1 (EC 2.4.1.92), 2 proteins: a ganglioside GM3 (d18:1(4E)) + UDP-N-acetyl-alpha-D-galactosamine = a ganglioside GM2 (d18:1(4E)) + UDP + H(+); a ganglioside GM3 + UDP-N-acetyl-alpha-D-galactosamine = a ganglioside GM2 + UDP + H(+); a ganglioside GD3 + UDP-N-acetyl-alpha-D-galactosamine = a ganglioside GD2 + UDP + H(+); a ganglioside GD3 (d18:1(4E)) + UDP-N-acetyl-alpha-D-galactosamine = a ganglioside GD2 (d18:1(4E)) + UDP + H(+); a beta-D-Gal-(1->4)-beta-D-Glc-(1<->1)-Cer(d18:1(4E)) + UDP-N-acetyl-alpha-D-galactosamine = a ganglioside GA2 (d18:1(4E)) + UDP + H(+); a ganglioside GD1a + UDP-N-acetyl-alpha-D-galactosamine = a ganglioside GalNAc-GD1a + UDP + H(+); a ganglioside GT3 (d18:1(4E)) + UDP-N-acetyl-alpha-D-galactosamine = a ganglioside GT2 (d18:1(4E)) + UDP + H(+); a beta-D-galactosyl-(1->4)-beta-D-glucosyl-(1<->1)-ceramide + UDP-N-acetyl-alpha-D-galactosamine = a ganglioside GA2 + UDP + H(+); a neolactoside IV(3)-alpha-NeuGc-nLc4Cer + UDP-N-acetyl-alpha-D-galactosamine = a neolactoside IV(4)-beta-GalNAc-IV(3)-alpha-NeuGc-nLc4Cer + UDP + H(+)
- Beta-1,4 N-acetylgalactosaminyltransferase 1 (EC 2.4.1.92, 2.4.1.-), 1 protein: a ganglioside GM3 (d18:1(4E)) + UDP-N-acetyl-alpha-D-galactosamine = a ganglioside GM2 (d18:1(4E)) + UDP + H(+); a ganglioside GD3 (d18:1(4E)) + UDP-N-acetyl-alpha-D-galactosamine = a ganglioside GD2 (d18:1(4E)) + UDP + H(+); a ganglioside GM3 + UDP-N-acetyl-alpha-D-galactosamine = a ganglioside GM2 + UDP + H(+); a ganglioside GD3 + UDP-N-acetyl-alpha-D-galactosamine = a ganglioside GD2 + UDP + H(+); a ganglioside GD1a + UDP-N-acetyl-alpha-D-galactosamine = a ganglioside GalNAc-GD1a + UDP + H(+); a ganglioside GT3 (d18:1(4E)) + UDP-N-acetyl-alpha-D-galactosamine = a ganglioside GT2 (d18:1(4E)) + UDP + H(+); a beta-D-Gal-(1->4)-beta-D-Glc-(1<->1)-Cer(d18:1(4E)) + UDP-N-acetyl-alpha-D-galactosamine = a ganglioside GA2 (d18:1(4E)) + UDP + H(+); a neolactoside IV(3)-alpha-NeuGc-nLc4Cer + UDP-N-acetyl-alpha-D-galactosamine = a neolactoside IV(4)-beta-GalNAc-IV(3)-alpha-NeuGc-nLc4Cer + UDP + H(+)
- Ceramide phosphoethanolamine synthase (EC 2.7.8.-), 1 protein: an N-acylsphinganine + a 1,2-diacyl-sn-glycero-3-phosphoethanolamine = an N-acylsphinganine-1-phosphoethanolamine + a 1,2-diacyl-sn-glycerol; N-hexadecanoylsphinganine + a 1,2-diacyl-sn-glycero-3-phosphoethanolamine = N-hexadecanoyl-sphinganine-1-phosphoethanolamine + a 1,2-diacyl-sn-glycerol; an N-acyl-(4R)-4-hydroxysphinganine + a 1,2-diacyl-sn-glycero-3-phosphoethanolamine = an N-acyl-(4R)-4-hydroxysphinganine-1-phosphoethanolamine + a 1,2-diacyl-sn-glycerol; N-hexadecanoyl-(4R)-hydroxysphinganine + a 1,2-diacyl-sn-glycero-3-phosphoethanolamine = N-hexadecanoyl-(4R)-hydroxysphinganine-1-phosphoethanolamine + a 1,2-diacyl-sn-glycerol
- Sphingolipid delta(4)-desaturase DES1 (EC 1.14.19.17), 1 protein: an N-acylsphinganine + 2 Fe(II)-[cytochrome b5] + O2 + 2 H(+) = an N-acylsphing-4-enine + 2 Fe(III)-[cytochrome b5] + 2 H2O; an N-acyleicosasphinganine + 2 Fe(II)-[cytochrome b5] + O2 + 2 H(+) = an N-acyleicosasphing-4-enine + 2 Fe(III)-[cytochrome b5] + 2 H2O
- Glucosamine inositolphosphorylceramide transferase 1 (EC 2.7.1.227), 1 protein: an N-(2R-hydroxy-very-long-chain fatty acyl)-(R)-4-hydroxysphingoid base + a 1,2-diacyl-sn-glycero-3-phospho-(1D-myo-inositol) = a 1D-myo-inositol-1-phospho-N-[(R)-2-hydroxy-very-long-chain fatty acyl]-(R)-4-hydroxysphingoid base + a 1,2-diacyl-sn-glycerol
- Glycosylinositol phosphorylceramide mannosyl transferase 1 (EC 2.4.1.-), 1 protein
- Phosphatidylinositol:ceramide inositolphosphotransferase 2 (EC 2.7.1.227), 1 protein: an N-(2R-hydroxy-very-long-chain fatty acyl)-(R)-4-hydroxysphingoid base + a 1,2-diacyl-sn-glycero-3-phospho-(1D-myo-inositol) = a 1D-myo-inositol-1-phospho-N-[(R)-2-hydroxy-very-long-chain fatty acyl]-(R)-4-hydroxysphingoid base + a 1,2-diacyl-sn-glycerol
- Inositol phosphorylceramide glucuronosyltransferase 1 (EC 2.4.1.17), 1 protein: glucuronate acceptor + UDP-alpha-D-glucuronate = acceptor beta-D-glucuronoside + UDP + H(+); a 1D-myo-inositol-1-phospho-N-[(R)-2-hydroxy-very-long-chain fatty acyl]-(R)-4-hydroxysphingoid base + UDP-alpha-D-glucuronate = an alpha-D-glucuronosyl-(1<->6)-1D-myo-inositol-1-phospho-N-[(R)-2-hydroxy-very-long-chain fatty acyl]-(R)-4-hydroxysphingoid base + UDP + H(+)
- Ceramide synthase LOH1 (EC 2.3.1.-), 1 protein: (4R)-hydroxysphinganine + a fatty acyl-CoA = an N-acyl-(4R)-4-hydroxysphinganine + CoA + H(+); hexacosanoyl-CoA + (4R)-hydroxysphinganine = N-hexacosanoyl-(4R)-hydroxysphinganine + CoA + H(+); tetracosanoyl-CoA + (4R)-hydroxysphinganine = N-tetracosanoyl-(4R)-hydroxysphinganine + CoA + H(+)
- Ceramide synthase LOH2 (EC 2.3.1.291), 1 protein: a sphingoid base + hexadecanoyl-CoA = an N-hexadecanoyl-sphingoid base + CoA + H(+); sphinganine + hexadecanoyl-CoA = N-hexadecanoylsphinganine + CoA + H(+); sphing-4-enine + hexadecanoyl-CoA = N-hexadecanoylsphing-4-enine + CoA + H(+); sphinga-(4E,8E)-dienine + hexadecanoyl-CoA = N-hexadecanoylsphinga-(4E,8E)-dienine + CoA + H(+); sphinga-(4E,8Z)-dienine + hexadecanoyl-CoA = N-hexadecanoylsphinga-(4E,8Z)-dienine + CoA + H(+)
- Ceramide synthase 1 LOH3 (EC 2.3.1.-), 1 protein: (4R)-hydroxysphinganine + a fatty acyl-CoA = an N-acyl-(4R)-4-hydroxysphinganine + CoA + H(+); a sphingoid base + tetracosanoyl-CoA = an N-tetracosanoyl-sphingoid base + CoA + H(+); (4R)-hydroxysphinganine + hexadecanoyl-CoA = N-hexadecanoyl-(4R)-hydroxysphinganine + CoA + H(+); (4R)-hydroxysphinganine + octadecanoyl-CoA = N-octadecanoyl-(4R)-hydroxysphinganine + CoA + H(+); (4R)-hydroxysphinganine + eicosanoyl-CoA = N-eicosanoyl-(4R)-hydroxysphinganine + CoA + H(+); docosanoyl-CoA + (4R)-hydroxysphinganine = N-docosanoyl-(4R)-hydroxysphinganine + CoA + H(+); hexacosanoyl-CoA + (4R)-hydroxysphinganine = N-hexacosanoyl-(4R)-hydroxysphinganine + CoA + H(+); tetracosanoyl-CoA + (4R)-hydroxysphinganine = N-tetracosanoyl-(4R)-hydroxysphinganine + CoA + H(+); tetracosanoyl-CoA + sphing-4-enine = N-tetracosanoyl-sphing-4-enine + CoA + H(+); sphinga-(4E,8Z)-dienine + tetracosanoyl-CoA = N-tetracosanoylsphinga-(4E,8Z)-dienine + CoA + H(+); sphinga-(4E,8E)-dienine + tetracosanoyl-CoA = N-tetracosanoylsphinga-(4E,8E)-dienine + CoA + H(+); (4R)-hydroxysphing-(8Z)-enine + tetracosanoyl-CoA = N-tetracosanoyl-(4R)-hydroxysphing-(8Z)-enine + CoA + H(+); (4R)-hydroxysphing-(8E)-enine + tetracosanoyl-CoA = N-tetracosanoyl-(4R)-hydroxysphing-(8E)-enine + CoA + H(+)
- Protein PHLOEM UNLOADING MODULATOR (EC 2.7.8.-), 1 protein
- Ceramide very long chain fatty acid hydroxylase scs7 (EC 1.14.18.-), 1 protein
- Ceramide very long chain fatty acid hydroxylase SCS7 (EC 1.14.18.6, 1.14.18.7), 1 protein: an N-(1,2 saturated acyl)-(4R)-hydroxysphinganine + 2 Fe(II)-[cytochrome b5] + O2 + 2 H(+) = an N-(2R-hydroxyacyl)-4R-hydroxysphinganine + 2 Fe(III)-[cytochrome b5] + H2O; an N-(1,2-saturated acyl)sphinganine + 2 Fe(II)-[cytochrome b5] + O2 + 2 H(+) = an N-[(2'R)-hydroxyacyl]sphinganine + 2 Fe(III)-[cytochrome b5] + H2O; N-hexacosanoyl-(4R)-hydroxysphinganine + 2 Fe(II)-[cytochrome b5] + O2 + 2 H(+) = N-(2-hydroxyhexacosanyl)-(4R)-hydroxysphinganine + 2 Fe(III)-[cytochrome b5] + H2O
